Pathway figure: Altered glycerophosphocholine (GPC) metabolism present in newborn cardiac tissue immediately following birth (A) and fetal serum before birth (B) due to chronic maternal cortisol exposure in late gestation
Paper: Chronic maternal cortisol excess during late gestation leads to metabolic alterations in the newborn heart. Jacquelyn M. Walejko, et al. Am J Physiol Endocrinol Metab. 2019 Mar 1;316(3):E546-E556. PMC6459297, F4

Caption: Altered glycerophosphocholine (GPC) metabolism present in newborn cardiac tissue immediately following birth (A) and fetal serum before birth (B) due to chronic maternal cortisol exposure in late gestation. Cardiolipin was also found to be significantly elevated in CORT cardiac tissue but is not pictured in this pathway. Metabolites in red are significantly elevated in CORT compared with control specimens, while metabolites in blue are significantly elevated in control compared with CORT specimens.
